Beta-amyloid precursor protein (BAPP) processing in Alzheimer’s disease (AD) and age-related macular degeneration (AMD)
Beta-amyloid precursor protein (βAPP) processing in Alzheimer’s disease (AD) and age-related macular degeneration (AMD). Yuhai Zhao, et al. Mol Neurobiol. ;52(1):533-544. PMC4362880, Figure 1

– beta amyloid precursor protein (βAPP) is a glycosylated integral trans-membrane protein of ~695–770 amino acids (~80 kDa MW) that is acted upon by a series of secretases to generate a range of neuroactive peptides. For example, α-secretase activity in association with tetraspanin (TSPAN12) proximity, distintegrin and metalloproteinase protein ADAM10, and other accessory proteins cleave βAPP to generate a ~621 amino acid neurotrophic sAPPα peptide via the neurotrophic signaling pathway. Interestingly sAPPα is very abundant in the vitreous of the eye and in healthy brain cells, particularly in the extracellular space (ECF) [Bhattacharjee, Zhao and Lukiw; unpublished observations]. Alternate processing of βAPP by tandem beta- and gamma secretase (β, γ secretase) cleavage (in the presence of ancillary membrane proteins such as presenilin 1 (PS1) and other proteins can result in the generation of 37–43 amino acid Aβ peptides, the most common of which are the peri-vascular Aβ40 and peri-neuronal Aβ42; the Aβ40 and especially Aβ42 peptides self-aggregate to form dense senile plaque and retinal drusen deposits (yellow ovals); the natural accumulation and aggregation of Aβ40 and especially Aβ42 peptides are strongly amyloidogenic; certain neurotoxic trivalent elements such as aluminum and iron (Me+++) and perhaps other genotoxic metals in our environment appear to stimulate this aggregation while also promoting oxidative stress, inflammation and other neurotoxic effects [–]. Importantly, Aβ42 peptides added exogenously and acutely may activate different cellular responses than the more chronic endogenous generation of these peptides [,–,,]. Normally Aβ42 peptides are efficiently removed by a phagocytosis clearance system involving in part the triggering receptor for myeloid/microglial cells (TREM2), a variably glycosylated transmembrane sensor-receptor known to be enriched in the microglial cell plasma membrane. Signaling via the tyrosine kinase-binding protein (DNAX activation protein 12) [TYROBP (DAP12)] accessory receptor results in phagocytosis and ultimately, removal of Aβ42 peptides (yellow ovals) from the extracellular space [–]; interestingly, TREM2 knockout/knockdown mice have attenuated immunological and inflammatory responses and/or increases in age-related neuroinflammatory markers and cognitive deficiency [,,]; TYROBP knockout mice exhibit immune system deficits and an impairment in microglial cell differentiation [,]; insufficient TREM2 may be in part responsible for the inability to adequately phagocytose Aβ42 peptides, resulting in their buildup and self-aggregation in the extracellular space. Aβ42 peptide sensing and clearance may also be accomplished in part through the microglial-enriched transmembrane CD33/Siglec protein and others (see text); interestingly, like TREM2, CD33/Siglec exhibits decreased expression in peripheral mononuclear cells in AD [,]. Upper right inset: miRNA-34a has been found to be significantly increased in AD hippocampal CA1, superior temporal lobe, in stressed microglial cells and in the retina of transgenic AD murine models overexpressing Aβ42 peptides [63,77; Bhattacharjee, Zhao, Lukiw, unpublished observations); miRNA-34a targeting of the TREM2 mRNA 3′-UTR and TREM2 down-regulation appears to be in part responsible for this defect [,–,,,,]. Because miRNA-34a is encoded on an NF-kB-sensitive transcript, natural or synthetic anti-NF-kB and/or anti-miRNA strategies may be clinically useful in the restoration of homeostatic phagocytosis and the clearance of excessive Aβ42 peptides from the brain, CNS and retina in AD and AMD [,,,]. Black hatched lines between ‘neurotrophic’ and ‘amyloidogenic’ and ‘amyloidogenic’ and ‘phagocytic (clearance)’ are drawn to delineate specific βAPP cleavage product pathways, however, in brain and retinal physiology these pathways are most likely to be highly integrated to achieve homeostasis in the βAPP-sAPPα-Aβ42 trafficking system (see text).

Text mining of the figure suggests these Homo sapiens genes: TREM2, TYROBP, TSPAN12, ADAM10, CD33
